Displacement, Serum thyroxine (T4) from carrier protein
Key event 1830, AOP-Wiki

Level of organisation: Molecular
Upstream events: Binding, Transthyretin in serum; Binding, Thyroid binding globulin in serum
Downstream events: Increased, Free serum thyroxine (T4)
Taxa (evidence): African clawed frog

Part of:
- Competitive binding to thyroid hormone carrier protein transthyretin (TTR) leading to altered amphibian metamorphosis (AOP 366, as key event)
- Competitive binding to thyroid hormone carrier protein thyroid binding globulin (TBG) leading to altered amphibian metamorphosis (AOP 367, as key event)